Curated chemical-gene interactions, Comparative Toxicogenomics Database
Organism: Homo sapiens

The compound results in decreased activity of protein:
- CTNNB1 (PMID 27477297)

The compound results in decreased expression of mRNA:
- CTNNB1 (PMID 34434487)

Interactions in context:
- [the compound results in decreased activity of CTNNB1 protein] which results in decreased expression of ACTA2 mRNA (PMID 27477297)
- [the compound results in decreased activity of CTNNB1 protein] which results in decreased expression of ACTA2 protein (PMID 27477297)
- the compound inhibits the reaction [ADM2 protein inhibits the reaction [Amiodarone results in decreased activity of CAT protein]] (PMID 34434487)
- the compound inhibits the reaction [ADM2 protein inhibits the reaction [Amiodarone results in decreased expression of and results in decreased phosphorylation of CTNNB1 protein]] (PMID 34434487)
- the compound inhibits the reaction [ADM2 protein inhibits the reaction [Amiodarone results in decreased expression of BCL2 mRNA]] (PMID 34434487)
- the compound inhibits the reaction [ADM2 protein inhibits the reaction [Amiodarone results in decreased expression of CAT mRNA]] (PMID 34434487)
- the compound inhibits the reaction [ADM2 protein inhibits the reaction [Amiodarone results in decreased expression of GPX1 mRNA]] (PMID 34434487)
- the compound inhibits the reaction [ADM2 protein inhibits the reaction [Amiodarone results in decreased expression of IL10 mRNA]] (PMID 34434487)
- the compound inhibits the reaction [ADM2 protein inhibits the reaction [Amiodarone results in decreased expression of SOD1 mRNA]] (PMID 34434487)
- the compound inhibits the reaction [ADM2 protein inhibits the reaction [Amiodarone results in decreased expression of SOD2 mRNA]] (PMID 34434487)
- the compound inhibits the reaction [ADM2 protein inhibits the reaction [Amiodarone results in increased expression of BAX mRNA]] (PMID 34434487)
- the compound inhibits the reaction [ADM2 protein inhibits the reaction [Amiodarone results in increased expression of BAX protein]] (PMID 34434487)
- the compound inhibits the reaction [ADM2 protein inhibits the reaction [Amiodarone results in increased expression of CASP3 mRNA]] (PMID 34434487)
- the compound inhibits the reaction [ADM2 protein inhibits the reaction [Amiodarone results in increased expression of IL1B mRNA]] (PMID 34434487)
- the compound inhibits the reaction [ADM2 protein inhibits the reaction [Amiodarone results in increased expression of IL6 mRNA]] (PMID 34434487)
- the compound inhibits the reaction [ADM2 protein inhibits the reaction [Amiodarone results in increased expression of TNF mRNA]] (PMID 34434487)
- [the compound results in decreased activity of CTNNB1 protein] which results in decreased expression of COL1A1 mRNA (PMID 27477297)
- [the compound results in decreased activity of CTNNB1 protein] which results in decreased expression of COL1A1 protein (PMID 27477297)
- [the compound results in decreased activity of CTNNB1 protein] which results in decreased expression of FN1 mRNA (PMID 27477297)
- [the compound results in decreased activity of CTNNB1 protein] which results in decreased expression of FN1 protein (PMID 27477297)
- the compound results in decreased expression of and results in decreased phosphorylation of CTNNB1 protein (PMID 34434487)
- the compound binds to and results in decreased activity of TNKS2 protein (PMID 28001384)

Effects on cell and tissue processes:
- [Chir 99021 co-treated with the compound] results in increased cardiac muscle cell differentiation, in Embryo, Mammalian, Stem Cells (PMID 30510588)
- Triclosan inhibits the reaction [[Chir 99021 co-treated with the compound] results in increased cardiac muscle cell differentiation], in Embryo, Mammalian, Stem Cells (PMID 30510588)
- the compound inhibits the reaction [ADM2 protein inhibits the reaction [Amiodarone results in decreased glutathione peroxidase activity]], in Human Umbilical Vein Endothelial Cells (PMID 34434487)
- [Chir 99021 co-treated with the compound] results in increased heart contraction, in Embryo, Mammalian, Stem Cells (PMID 30510588)
- Triclosan inhibits the reaction [[Chir 99021 co-treated with the compound] results in increased heart contraction], in Embryo, Mammalian, Stem Cells (PMID 30510588)
- [Chir 99021 co-treated with the compound] results in increased heart formation, in Embryo, Mammalian, Stem Cells (PMID 30510588)
- Triclosan inhibits the reaction [[Chir 99021 co-treated with the compound] results in increased heart formation], in Embryo, Mammalian, Stem Cells (PMID 30510588)
- [the compound results in decreased activity of CTNNB1 protein] which results in increased lipid droplet organization, in Hepatic Stellate Cells, Cell Line (PMID 27477297)
- [the compound results in decreased activity of CTNNB1 protein] which results in increased positive regulation of cell death, in Hepatic Stellate Cells, Cell Line (PMID 27477297)
- [the compound results in decreased activity of CTNNB1 protein] which results in decreased positive regulation of cell migration, in Hepatic Stellate Cells, Cell Line (PMID 27477297)
- [the compound results in decreased activity of CTNNB1 protein] which results in decreased positive regulation of hepatic stellate cell activation, in Hepatic Stellate Cells, Cell Line (PMID 27477297)
- [the compound results in decreased activity of CTNNB1 protein] which results in decreased positive regulation of stress fiber assembly, in Hepatic Stellate Cells, Cell Line (PMID 27477297)
- the compound inhibits the reaction [ADM2 protein inhibits the reaction [[Amiodarone affects reactive oxygen species metabolic process] which results in increased abundance of Reactive Oxygen Species]], in Human Umbilical Vein Endothelial Cells (PMID 34434487)
- the compound inhibits the reaction [ADM2 protein inhibits the reaction [Amiodarone results in decreased superoxide dismutase activity]], in Human Umbilical Vein Endothelial Cells (PMID 34434487)
- the compound inhibits the reaction [ADM2 protein inhibits the reaction [Amiodarone results in decreased wound healing, spreading of cells]], in Human Umbilical Vein Endothelial Cells (PMID 34434487)

Compound: IWR-1 compound (MeSH C585534)
